Reaction: L-methionyl-[F-actin] + O2 + NADPH = L-methionyl-(R)-S-oxide-[F-actin] + NADP(+) + H2O
Not balanced or not checked.
Compounds:
- L-methionyl-[F-actin] (MNXM1090607; rheaG:12953)
- O2 (MNXM735438; chebi:15379), O2, charge 0, SMILES O=O
- NADPH (MNXM738702; chebi:57783), C21H26N7O17P3, charge -4, SMILES NC(=O)C1=CN([C@@H]2O[C@H](COP(=O)([O-])OP(=O)([O-])OC[C@H]3O[C@@H](N4C=NC5=C4N=CN=C5N)[C@H](OP(=O)([O-])[O-])[C@@H]3O)[C@@H](O)[C@H]2O)C=CC1
- L-methionyl-(R)-S-oxide-[F-actin] (MNXM1090608; rheaG:12956)
- NADP(+) (MNXM5; chebi:58349), C21H25N7O17P3, charge -3, SMILES NC(=O)C1=CC=C[N+]([C@@H]2O[C@H](COP(=O)([O-])OP(=O)([O-])OC[C@H]3O[C@@H](N4C=NC5=C4N=CN=C5N)[C@H](OP(=O)([O-])[O-])[C@@H]3O)[C@@H](O)[C@H]2O)=C1
- H2O (WATER; mnx:WATER), H2O, charge 0, SMILES [H]O[H]

The same reaction in each source database:
- Rhea: L-methionyl-[F-actin] + NADPH + O2 + H(+) = L-methionyl-(R)-S-oxide-[F-actin] + NADP(+) + H2O

Names: F-actin monooxygenase
EC numbers: 1.14.13.225 (F-actin monooxygenase)
Source identifiers: Rhea 51308
MetaNetX MNXR169659
